Curated chemical-gene interactions, Comparative Toxicogenomics Database
Organism: organism not stated

Interactions in context:
- Acetylcysteine inhibits the reaction [the compound results in decreased activity of TOP2A protein] (PMID 22733624)
- Ascorbic Acid inhibits the reaction [the compound results in decreased activity of TOP2A protein] (PMID 22733624)
- Glutathione inhibits the reaction [the compound results in decreased activity of TOP2A protein] (PMID 22733624)
- the compound binds to and results in decreased activity of TOP2A protein (PMID 22733624)

Effects on cell and tissue processes:
- NAD promotes the reaction [[the compound co-treated with Copper] results in increased cellular response to DNA damage stimulus] (PMID 22733624)
- [the compound co-treated with Copper] results in increased cellular response to DNA damage stimulus (PMID 22733624)
- the compound inhibits the reaction [TOP2A protein results in increased supercoiled DNA binding] (PMID 22733624)

Compound: wedelolactone (MeSH C051122)
